Biotin biosynthesis in Nitratidesulfovibrio vulgaris (strain DSM 19637 / Miyazaki F) (Desulfovibrio vulgaris)

Class: Cofactor biosynthesis

Sub-pathway: biotin from 7,8-diaminononanoate
Step 2 of 2: Biotin synthase, gene bioB (DvMF_1001), UniProt B8DPP9, EC 2.8.1.6
  (4R,5S)-dethiobiotin + (sulfur carrier)-SH + 2 reduced [2Fe-2S]-[ferredoxin] + 2 S-adenosyl-L-methionine = (sulfur carrier)-H + biotin + 2 5'-deoxyadenosine + 2 L-methionine + 2 oxidized [2Fe-2S]-[ferredoxin] [RHEA:22060]
  Cofactors: [4Fe-4S] cluster, [2Fe-2S] cluster
  Function: Catalyzes the conversion of dethiobiotin (DTB) to biotin by the insertion of a sulfur atom into dethiobiotin via a radical-based mechanism.
  Evidence for the pathway: by sequence model
